Embryonic stem cells
Organism: Homo sapiens
Source: UniProt tissue, tissue

Members (15):
- ANO8, ARSI, DAPK2, DPPA2, DUXA, FOXP1, KDM8, KIF7, LIN28A, PKM, POLR3G, PRDM14, RAB5IF, SLAIN1, ZFP42